CYP2S1 (Homo sapiens): relations recorded in Recon X
The pairs below are inferred automatically from reactions and complexes. Any citations are for those, not for the pair itself.

CYP2S1 catalyses a step that follows the step catalysed by ACSL1 [PMID 9694844, 9784915]; ACSL3 [PMID 9694844, 9784915]; ACSL4 [PMID 9694844, 9784915]; ACSL5 [PMID 9694844, 9784915]; EPHX1; HSD17B2 [PMID 8099587, 9380738]; HSD17B7 [PMID 9380738, 12732193]; SLC27A2 [PMID 9694844, 9784915]; STS [PMID 2668275, 6957717, 10337002, 12038704].
CYP2S1 catalyses a step that precedes the step catalysed by ACSL1 [PMID 9694844, 9784915]; ACSL3 [PMID 9694844, 9784915]; ACSL4 [PMID 9694844, 9784915]; ACSL5 [PMID 9694844, 9784915]; EPHX1; SLC27A2 [PMID 9694844, 9784915].
CYP2S1 controls consumption of 17beta-estradiol [PMID 9380738]; arachidonate [PMID 8651708]; benzo[a]pyrene [PMID 19713358]; dibenzo[a,l]pyrene; estrone [PMID 10337002, 12038704].
CYP2S1 controls production of 11,12-EET [PMID 8651708]; 14,15-EET [PMID 8651708]; 16alpha-hydroxyestrone [PMID 10337002, 12038704]; 2-hydroxy-17beta-estradiol [PMID 9380738]; 5,6-EET [PMID 8651708]; 8,9-EET [PMID 8651708]; FAD [PMID 8651708].